DUSP10
Organism: Homo sapiens

Complexes listed under this subunit:
- DUSP10 x2 [PDB; PDB:7y4b, PDB:9ok9, PDB:9nsb, PDB:9nym, PDB:2ouc, PDB:7y4e, PDB:7umu, PDB:1zzw]